Inhibit, serotonin transporter activity
Key event 1316, AOP-Wiki

Level of organisation: Molecular

Part of:
- Network of SSRIs (selective serotonin reuptake inhibitors) (AOP 214, as key event)